MNXR196862: reaction in the MetaNetX namespace

Reaction: 1-O-(trans-sinapoyl)-beta-D-glucose (MNXM1106720) + arabidopsis anthocyanin A5 (MNXM1368902) = D-glucose (MNXM1364061) + arabidopsis anthocyanin A9 (MNXM1368851)
Mass and charge balanced.
Compounds:
- 1-O-(trans-sinapoyl)-beta-D-glucose (MNXM1106720; chebi:16546), C17H22O10, charge 0, SMILES COC1=CC(/C=C/C(=O)O[C@@H]2O[C@H](CO)[C@@H](O)[C@H](O)[C@H]2O)=CC(OC)=C1O
- arabidopsis anthocyanin A5 (MNXM1368902; seedM:cpd33515), C44H45O25, charge -1, SMILES O=C1C=C2OC(C3=CC=C(O)C(O)=C3)=C(O[C@@H]3O[C@H](COC(=O)/C=C/C4=CC=C(O)C=C4)[C@@H](O)[C@H](O)[C@H]3O[C@@H]3OC[C@@H](O)[C@H](O)[C@H]3O)C=C2C(O[C@@H]2O[C@H](COC(=O)CC(=O)[O-])[C@@H](O)[C@H](O)[C@H]2O)=C1
- D-glucose (MNXM1364061; chebi:4167), C6H12O6, charge 0, SMILES OC[C@H]1OC(O)[C@H](O)[C@@H](O)[C@@H]1O
- arabidopsis anthocyanin A9 (MNXM1368851; seedM:cpd35889), C55H55O29, charge -1, SMILES COC1=CC(/C=C/C(=O)O[C@H]2[C@H](O[C@H]3[C@H](OC4=C(C5=CC=C(O)C(O)=C5)OC5=CC(=O)C=C(O[C@@H]6O[C@H](COC(=O)CC(=O)[O-])[C@@H](O)[C@H](O)[C@H]6O)C5=C4)O[C@H](COC(=O)/C=C/C4=CC=C(O)C=C4)[C@@H](O)[C@@H]3O)OC[C@@H](O)[C@@H]2O)=CC(OC)=C1O

The same reaction in each source database:
- ModelSEED rxn43743: 1-O-Sinapoyl-beta-D-glucose + arabidopsis anthocyanin A5 = D-Glucose + arabidopsis anthocyanin A9
